Pathway figure: Metabolomics and biochemical assays reveal the metabolic responses to hypo-salinity stress and osmoregulatory role of cAMP-PKA pathway in Mercenaria mercenaria
Paper: Metabolomics and biochemical assays reveal the metabolic responses to hypo-salinity stress and osmoregulatory role of cAMP-PKA pathway in Mercenaria mercenaria. Cong Zhou, et al. Comput Struct Biotechnol J. 2022;20:4110-4121. PMC9385449, F8

Caption: Schematic diagram of the metabolic responses of hard clams to hypo-salinity stress. The four boxes in a row near each metabolite represent different groups: S30, S10_8h, S10_1d, and S10_5d. Colors of each box indicate the relative content of each metabolite. Red indicates high content, and blue indicates low. (For interpretation of the references to colour in this figure legend, the reader is referred to the web version of this article.)
